A drug

Properties
  Formula: C100H156N34O22S. (C2H4O2)6
  Exact mass: 2577.3122
  Mol weight: 2578.90

Efficacy
  Melanocortin 2 receptor agonist

Targets
  MC2R

Pathways of the targets
  Neuroactive ligand-receptor interaction (hsa04080)
  Aldosterone synthesis and secretion (hsa04925)
  Cortisol synthesis and secretion (hsa04927)

Class
  Hormonal agent
  DG01629  Adrenocorticotropic hormone (ACTH)

The drug described above: Giractide acetate (JAN)
KEGG drug D09801

Classification
  Drug groups > Hormonal agent > DG01629  Adrenocorticotropic hormone (ACTH) > DG01344  Giractide
  Target-based classification of drugs > G Protein-coupled receptors > Rhodopsin family > Melanocortin > MC2R

Comment
  See Giractide
  synthetic adrenocorticotropic hormone (ACTH)
  Chemical structure group: DG01344

Cross-references
  PubChem: 124490541
